Phloem, leaf
Arabidopsis thaliana, GreenCells

Tissue: leaf

Markers from single-cell data (lncRNA) (4):
- STRG.10968
- ATHA_LNC000532
- STRG.5933
- STRG.14647
